Regulon: EutR regulon
Species: Chromohalobacter salexigens DSM 3043
Database: RegPrecise 3
Biological process: Ectoine utilization
Regulator family: GntR/MocR
Regulator locus tag: Csal_2733
Regulog: EutR - Oceanospirillales/Alteromonadales
Regulator type: Transcription factor
Size: 4 genes in 2 operons
Method: comparative genomics reconstruction; positions are relative to the first gene's start codon

Regulated operons:
Operon eutR
  Site: ATTGTGTCATGACAAT at -8 (score 4.8)
  eutR (Csal_2733): Transcriptional regulator of ectoine utilization, GntR family
Operon eutD-eutE-doeX
  Site: ATTGTCATGACACAAT at -130 (score 4.8)
  eutD (Csal_2732): ectoine utilization protein EutD, dipeptidase
  eutE (Csal_2731): ectoine utilization protein EutE, deacylase
  doeX (Csal_2730): Transcriptional regulator, AsnC family
